HLA-DRB4: pathway-derived functional interactions
Reactome functional interaction network. Organism: Homo sapiens.

- HLA-DRB4 acts on [catalysis, same complex, shared input] ZAP70.
- HLA-DRB4 acts on [catalysis] GRAP2, LAT, LCP2, PLCG1, PRKCQ.
- HLA-DRB4 acts on and is acted on by [catalysis, same complex, shared input] CD247, CD3D, CD3E, CD3G, CD4, HLA-DPA1, HLA-DQA1, HLA-DQA2, HLA-DRA, LCK, TRAC, TRAV19, TRAV29DV5, TRAV8-4, TRBC1, TRBV12-3, TRBV7-9.
- HLA-DRB4 acts on and is acted on by [catalysis, shared input] HLA-DPB1, HLA-DQB1, HLA-DQB2, HLA-DRB1, HLA-DRB3, HLA-DRB5.
- HLA-DRB4 is acted on by [catalysis, same complex, shared input] DNM2.
- HLA-DRB4 is acted on by [catalysis] CD274, CSK, CTSD, CTSF, CTSL, CTSS, CTSV, LGMN, PAG1, PDCD1, PDCD1LG2, PTPN11, PTPN22, PTPN6.
- HLA-DRB4 is functionally linked, without direction, to [catalysis, inhibition] PTPRC, PTPRJ.
- HLA-DRB4 is functionally linked, without direction, to [same complex, shared input] AP1B1, AP1G1, AP1M1, AP1M2, AP1S1, AP1S2, AP1S3, AP2A1, AP2A2, AP2B1, AP2M1, AP2S1, ARF1, CANX, CD74, CLTA, CLTC, HLA-DMA, HLA-DMB, HLA-DOA, HLA-DOB, LAG3, SAR1B, SEC13, SEC23A, SEC24A, SEC24B, SEC24C, SEC24D, SEC31A, SH3GL2.
- HLA-DRB4 is functionally linked, without direction, to [shared input] ACTR10, ACTR1A, ACTR1B, CAPZA1, CAPZA2, CAPZA3, CAPZB, CENPE, DCTN1, DCTN2, DCTN3, DCTN4, DCTN5, DCTN6, DYNC1H1, DYNC1I1, DYNC1I2, DYNC1LI1, DYNC1LI2, DYNLL1, DYNLL2, KIF11, KIF15, KIF18A, KIF22, KIF23, KIF26A, KIF2A, KIF2B, KIF2C, KIF3A, KIF3B, KIF3C, KIF4A, KIF4B, KIF5A, KIFAP3, KLC1, KLC2, OSBPL1A, RAB7A, RACGAP1, RILP, SPTBN2.
- HLA-DRB4 is inhibited by (-) [inhibition] CD101.